Ortholog: vacuolar protein sorting-associated protein 41
KEGG ortholog K20184
Symbol: VPS41

Pathways
  Autophagy - yeast (map04138)
  Autophagy - animal (map04140)
  Lysosome (map04142)
  Phagosome (map04145)
  Efferocytosis (map04148)
  Salmonella infection (map05132)

Diseases
  Autosomal recessive spinocerebellar ataxias (H01891)

Functional classification
  KEGG Orthology (KO) > Brite Hierarchies > Protein families: genetic information processing > Membrane trafficking
  Membrane trafficking > Endosome - Lysosome transport > Tethering complex > Hops complex

Genes in model organisms
  Homo sapiens (human): VPS41
  Mus musculus (house mouse): Vps41
  Drosophila melanogaster (fruit fly): lt
  Caenorhabditis elegans (nematode): vps-41
  Saccharomyces cerevisiae (budding yeast): VPS41
  Arabidopsis thaliana (thale cress): VPS41
  Rattus norvegicus (rat): Vps41
  Danio rerio (zebrafish): vps41
  Schizosaccharomyces pombe (fission yeast): vps41
  Oryza sativa japonica (Japanese rice): 4335134

Cross-references
  GO: 0030897

References
  Pols MS et al. The HOPS proteins hVps41 and hVps39 are required for homotypic and heterotypic late endosome fusion. Traffic 14:219-32 (2013) doi:10.1111/tra.12027
